INTS6: pathway-derived functional interactions
Reactome functional interaction network. Organism: Homo sapiens.

- INTS6 is acted on by [activation] PCF11, SSU72, SUPT4H1, SUPT5H.
- INTS6 is acted on by [catalysis, same complex, shared input] CCNK, CCNT1, CCNT2, CDK7, CDK9, GTF2A1, GTF2A2, GTF2B, GTF2E1, GTF2E2, GTF2F1, GTF2F2, POLR2A, POLR2B, POLR2C, POLR2D, POLR2E, POLR2F, POLR2G, POLR2H, POLR2I, POLR2J, POLR2K, POLR2L, POU2F1, POU2F2, RPAP2, RPRD1A, RPRD1B, RPRD2, SNAPC1, SNAPC2, SNAPC3, SNAPC4, SNAPC5, SP1, TAF11, TAF13, TAF5, TAF6, TAF8, TAF9, TBP, ZNF143.
- INTS6 is functionally linked, without direction, to [same complex, shared input] ELL, ELL2, ELL3, ICE1, ICE2, NCBP1, NCBP2, PHAX, SRRT, ZC3H8.
- INTS6 is functionally linked, without direction, to [same complex] INTS1, INTS10, INTS11, INTS12, INTS13, INTS14, INTS2, INTS3, INTS4, INTS5, INTS7, INTS8, INTS9, NABP1, NABP2.